calcium-binding protein CML
KEGG ortholog K13448
Symbol: CML

Pathways:
Plant-pathogen interaction (map04626)

Genes in model organisms:
Arabidopsis thaliana (thale cress): AT1G05990, AT1G12310, AT1G18210, AT1G18530, AT1G21550, AT1G24620, AT1G32250, AT1G62820, CML23, AT1G73630, AT1G76640, CML38, CML30, AT2G27480, AT2G36180, TCH3, AT2G41410, MSS3, AT3G01830, AT3G03000, AT3G03400, AT3G03410, AT3G03430, AGD11, AT3G10190, AT3G10300, CML11, AT3G24110, AT3G25600, AT3G47480, CEN2, CML41, CAM9, AT3G59440, AT4G03290, UNE14, CAM8, CML42, AT4G26470, AT5G04170, AT5G17470, PC1, TCH2, CML37, CML43
Oryza sativa japonica (Japanese rice): 107276351, 107277351, 107277511, CML11, 4324100, CML31, 4325488, CML16, 4325760, CML10, 4328628, CML27, 4334250, CML22, CML21, CML15, CML14, 4341500, CML13, CML24, CML7, CML32, 4346304, 4346325, 4347274, CML8, 4349547, 4349736, 4349740, 4351256, 4351450, 4351455, CML28, CML5, CML18, CML17

References:
Zielinski RE. Characterization of three new members of the Arabidopsis thaliana calmodulin gene family: conserved and highly diverged members of the gene family functionally complement a yeast calmodulin null. Planta 214:446-55 (2002) doi:10.1007/s004250100636
Reddy VS et al. KIC, a novel Ca2+ binding protein with one EF-hand motif, interacts with a microtubule motor protein and regulates trichome morphogenesis. Plant Cell 16:185-200 (2004) doi:10.1105/tpc.016600
McCormack E et al. Handling calcium signaling: Arabidopsis CaMs and CMLs. Trends Plant Sci 10:383-9 (2005) doi:10.1016/j.tplants.2005.07.001
